OR4F5 (olfactory receptor, family 4, subfamily F, member 5)
Signalling relations curated in SPIKE. Organism: Homo sapiens.

- Member of: Olfactory receptors-F4 (family)